# SEC24
Organism: Homo sapiens
Source: UniProt family, subfamily

Members (4):
SEC24A, SEC24B, SEC24C, SEC24D